Nlgn4l (MGI:MGI:3775191)
Organism: Mus musculus
Type: Gene Ontology causal activity model

Annotated activities:
- Nlgn4l acts causally upstream of or within social behavior [mutant phenotype: PMID 18227507]